MNXR200471: thioredoxin:protein disulfide reductase

Reaction: an apo-[c-type cytochrome] with a dislufide bridge + a reduced thioredoxin = an apo-[c-type cytochrome] with reduced L-cysteine residues + an oxidized thioredoxin
Mass and charge balanced.
Compounds:
- an apo-[c-type cytochrome] with a dislufide bridge (MNXM1133994; metacycM:Apocytochromes-c-Disulfide), C16H19N7O6S2*4, charge 0, SMILES [*]N[C@H]1CSSC[C@@H](C(=O)N[C@@H](CC2=CNC=N2)C(=O)O[*])NC(=O)C([*])NC(=O)[C@H]([*])NC1=O
- a reduced thioredoxin (MNXM741335; metacycM:Red-Thioredoxin), C10H14N4O4S2*4, charge 0, SMILES [*]NC(CS)C(=O)NC([*])C(=O)NC([*])C(=O)NC(CS)C([*])=O
- an apo-[c-type cytochrome] with reduced L-cysteine residues (MNXM167074; metacycM:Apocytochromes-c), C16H21N7O6S2*4, charge 0, SMILES [*]N[C@@H](CS)C(=O)N[C@@H]([*])C(=O)NC([*])C(=O)N[C@@H](CS)C(=O)N[C@@H](CC1=CNC=N1)C(=O)O[*]
- an oxidized thioredoxin (MNXM729078; metacycM:Ox-Thioredoxin), C10H12N4O4S2*4, charge 0, SMILES [*]NC1CSSCC(C([*])=O)NC(=O)C([*])NC(=O)C([*])NC1=O
EC numbers: 1.8.4.16 (thioredoxin:protein disulfide reductase)

The same reaction in each source database:
- MetaCyc RXN-24010: an apo-[c-type cytochrome] with reduced L-cysteine residues + an oxidized thioredoxin <= an apo-[c-type cytochrome] with a dislufide bridge + a reduced thioredoxin
